Regulon: csgD regulon
Organism: Escherichia coli K-12 MG1655
Source: CoryneRegNet 7
Regulator gene: b1040, DNA-binding transcriptional dual regulator CsgD

Activated targets (13):
- iraP (b0382), anti-adaptor protein IraP: experimental (RegulonDB)
Operon starting at b1004
  - yccJ (b1003), PF13993 family protein YccJ: experimental (RegulonDB)
  - wrbA (b1004), NAD(P)H:quinone oxidoreductase: site ATAAGAGCGGCTTA and ATCTCATCGCGTTT and ATGATATCTATTCT, experimental (RegulonDB)
- dgcC (b0385), diguanylate cyclase DgcC: site TGGCTCACCCG and TAACGGGTGAGCTA, experimental (RegulonDB)
- yccT (b0964), curli synthesis inhibitor: site ATTCATTCGTATTA, experimental (RegulonDB)
Operon starting at b1040
  - csgD (b1040), DNA-binding transcriptional dual regulator CsgD: site TAATGGATTACATC and AAAAGTTGTACATT and AATGGTGATAACTT and AAATGGGTAAAATA, experimental (RegulonDB)
  - csgF (b1038), curli assembly component CsgF: experimental (RegulonDB)
  - csgG (b1037), curli secretion channel: experimental (RegulonDB)
  - csgE (b1039), curli assembly component CsgE: experimental (RegulonDB)
Operon starting at b1041
  - csgB (b1041), curlin, minor subunit: site GTTTTAATACTTTG and AAAAAAGAAAAATA and TATTAAAAATATTT and CGGGTGAGTTA, experimental (RegulonDB)
  - csgC (b1043), curlin chaperone: experimental (RegulonDB)
  - csgA (b1042), curlin: experimental (RegulonDB)
- nlpA (b3661), lipoprotein-28: site AAAAGTGGAATATA and AGTCTGGCACTTCT, experimental (RegulonDB)

Repressed targets (13):
- fliE (b1937), flagellar protein FliE: site AAAGGCGCTAAATA and GTAAGTCAATAAGA, experimental (RegulonDB)
- pepD (b0237), peptidase D: site TCGATCACCCG, experimental (RegulonDB)
Operon starting at b1922
  - fliZ (b1921), DNA-binding transcriptional regulator FliZ: experimental (RegulonDB)
  - tcyJ (b1920), cystine ABC transporter periplasmic binding protein: experimental (RegulonDB)
  - fliA (b1922), RNA polymerase sigma factor FliA: site ATGATTATCCGTTT, experimental (RegulonDB)
Operon starting at b1938
  - fliG (b1939), flagellar motor switch protein FliG: experimental (RegulonDB)
  - fliH (b1940), flagellar biosynthesis protein FliH: experimental (RegulonDB)
  - fliI (b1941), flagellar export ATPase FliI: experimental (RegulonDB)
  - fliK (b1943), flagellar hook-length control protein: experimental (RegulonDB)
  - fliJ (b1942), flagellar biosynthesis protein FliJ: experimental (RegulonDB)
  - fliF (b1938), flagellar basal-body MS-ring and collar protein: site TCTTATTGACTTAC and TATTTAGCGCCTTT, experimental (RegulonDB)
Operon starting at b3157
  - yhbS (b3156), putative N-acetyltransferase YhbS: experimental (RegulonDB)
  - yhbT (b3157), anaerobic ubiquinone biosynthesis accessory factor UbiT: site TTTTACTCCCTGTT and TATTTTGCCATATC, experimental (RegulonDB)
